Relations of Homo sapiens CISD1 in Comparative Toxicogenomics Database, through Pathway Commons
Pathway Commons computed the links between genes from records about chemicals. Many just mean that two genes share a chemical or a treatment in the cited papers.

CISD1 has its expression controlled by NOG [PMID 27188386].
CISD1 is affected by (-)-epigallocatechin 3-gallate [PMID 22079256]; 1-chloro-2,4-dinitrobenzene [PMID 17374397]; 17beta-estradiol [PMID 19167446]; 2,3,7,8-tetrachlorodibenzodioxine [PMID 21570461, 22298810, 34747641]; 2-methylcholine [PMID 21179406]; 3-methylcholanthrene [PMID 20348232]; 4-(ethoxymethylene)-2-phenyloxazol-5-one [PMID 17374397]; Gold [PMID 25523186]; aflatoxin B1 [PMID 27153756]; atrazine [PMID 22378314]; benzo[a]pyrene [PMID 27901495]; bisphenol A [PMID 29275510, 37567409]; chloropicrin [PMID 26352163]; copper(II) sulfate [PMID 19549813]; coumestrol [PMID 19167446]; cyclosporin A [PMID 25562108]; deguelin [PMID 33512557]; dicrotophos [PMID 28302478]; diethylstilbestrol [PMID 36621641]; dorsomorphin [PMID 27188386]; doxorubicin [PMID 29385562, 29803840]; ethyl methanesulfonate [PMID 23649840]; formaldehyde [PMID 23649840]; ivermectin [PMID 32959892]; methyl methanesulfonate [PMID 23649840].
CISD1 is affected by methylparaben [PMID 31745603]; nickel sulfate [PMID 17374397]; paracetamol [PMID 25704631, 29246445]; perfluorooctanoic acid [PMID 26879310]; picoxystrobin [PMID 33512557]; potassium chromate [PMID 22079256]; rotenone [PMID 28374803, 33512557]; urethane [PMID 28818685]; valproic acid [PMID 17292431, 23179753, 25979313, 26272509, 27188386, 29154799].
CISD1 is in a complex with AHR.